# 13,14-Dihydro PGE1
Organism: Homo sapiens

Receptors in cell-cell communication lists:
1. PTGER4 (Prostaglandin E2 receptor EP4 subtype): listed by MetaLinksDB; metabolite activation; metabolite binding; score 800
2. PTGIR (Prostacyclin receptor): listed by MetaLinksDB; metabolite binding; score 408